DUMP biosynthesis in Burkholderia ambifaria (strain MC40-6)

Class: Pyrimidine metabolism

Sub-pathway: dUMP from dCTP (dUTP route)
Step 1 of 2: dCTP deaminase, gene dcd (BamMC406_2346), UniProt B1YUS8, EC 3.5.4.13
  dCTP + H2O + H(+) = dUTP + NH4(+) [RHEA:22680]
  Evidence for the pathway: by sequence model
Step 2 of 2: Deoxyuridine 5'-triphosphate nucleotidohydrolase, gene dut (BamMC406_2433), UniProt B1YVA7, EC 3.6.1.23
  dUTP + H2O = dUMP + diphosphate + H(+) [RHEA:10248]
  Cofactors: Mg(2+)
  Evidence for the pathway: by sequence model
